MNXR199665: reaction in the MetaNetX namespace

Reaction: carbamoyl phosphate + ansamitocinoside P3 = 4''-carbamoyl-ansamitocinoside P3 + phosphate
Mass and charge balanced.
Compounds:
- carbamoyl phosphate (MNXM138; chebi:58228), CH2NO5P, charge -2, SMILES [H]N([H])C(=O)OP(=O)([O-])[O-]
- ansamitocinoside P3 (MNXM1559649; metacycM:CPD-25396), C37H51ClN2O14, charge 0, SMILES COC1=C(Cl)C2=CC(=C1)C/C(C)=C/C=C/[C@@H](OC)[C@@]1(O)C[C@H](OC(=O)N1)[C@@H](C)[C@@H]1O[C@@]1(C)[C@@H](OC(=O)C(C)C)CC(=O)N2[C@H]1O[C@H](CO)[C@@H](O)[C@H](O)[C@H]1O
- 4''-carbamoyl-ansamitocinoside P3 (MNXM1559662; metacycM:CPD-25410), C38H52ClN3O15, charge 0, SMILES COC1=C(Cl)C2=CC(=C1)C/C(C)=C/C=C/[C@@H](OC)[C@@]1(O)C[C@H](OC(=O)N1)[C@@H](C)[C@@H]1O[C@@]1(C)[C@@H](OC(=O)C(C)C)CC(=O)N2[C@H]1O[C@H](CO)[C@@H](OC(N)=O)[C@H](O)[C@H]1O
- phosphate (MNXM9; chebi:43474), HO4P, charge -2, SMILES [H]OP(=O)([O-])[O-]
EC numbers: 2.1.3

The same reaction in each source database:
- MetaCyc RXN-22942: carbamoyl phosphate + ansamitocinoside P3 => 4''-carbamoyl-ansamitocinoside P3 + phosphate
